Curated chemical-gene interactions, Comparative Toxicogenomics Database (part 1 of 6)
Organism: Homo sapiens

The compound results in decreased expression of protein:
- PABPC1, RPL32, RPS20, RPS6 (PMID 25940091)
- HES1, JAG1, TP63 (PMID 20038814)
- BCL2L1, PSMD11 (PMID 15782132)
- CYP2A6, CYP2C9 (PMID 25929522)
- GZMB, PRF1 (PMID 16477233)
- MKI67, SQSTM1 (PMID 19773376)
- NOS3, SIRT1 (PMID 19520256)
- ABCD3 (PMID 36214828)
- BCL2 (PMID 19815708)
- BIRC5 (PMID 19931998)
- CCNA2 (PMID 19505958)
- CCND1 (PMID 15753396)
- CCND2 (PMID 15070696)
- CCND3 (PMID 12393642)
- CDK4 (PMID 22761470)
- FCGR1A (PMID 25758096)
- FOXP1 (PMID 25663935)
- GJA1 (PMID 35750204)
- H2AX (PMID 23363784)
- HIF1A (PMID 15634505)
- HK2 (PMID 36640941)
- HNRNPD (PMID 17603996)
- HSPB8 (PMID 21233418)
- MDM2 (PMID 19560264)
- MTOR (PMID 26201060)
- NLRP3 (PMID 32645460)
- PCNA (PMID 9151781)
- RICTOR (PMID 18776922)
- SKP2 (PMID 21092744)
- TERT (PMID 17996122)
- TIMP3 (PMID 21742783)
- WT1 (PMID 18927120)

The compound results in increased expression of protein:
- CCNE1, LDHA, MMP2, MMP9, PKM (PMID 36640941)
- AR, KLK3 (PMID 18776922)
- ATG5, KEAP1 (PMID 29781141)
- CALD1, MYH11 (PMID 17908691)
- CDH1, SNAI1 (PMID 28888487)
- BAX (PMID 15782132)
- BCL2L11 (PMID 21092744)
- BECN1 (PMID 27107786)
- CCND1 (PMID 19661225)
- CDKN1A (PMID 21528311)
- CDKN1B (PMID 15070696)
- CLUH (PMID 36214828)
- EIF4G2 (PMID 18491231)
- ESR1 (PMID 19016759)
- ITGAM (PMID 20574048)
- MAP1LC3B (PMID 19815708)
- PDCD4 (PMID 17259349)
- PML (PMID 23440206)
- SQSTM1 (PMID 30338810)
- TFEB (PMID 37951334)
- TP73 (PMID 21245298)
- ULK1 (PMID 33070465)

The compound results in increased expression of mRNA:
- CCNG2, CD84, DUSP10, EVI2A, ZBED8, FBXO32, FRAT1, GPR18, KLF2, KLHL24, PLCL1, PNRC1, S1PR1, SHISA2 (PMID 24356939)
- CASP3, CDKN1A (PMID 19764996)
- CXCL8, IL1B (PMID 29594315)
- CYP2B6, CYP2C9 (PMID 25929522)
- ABCA1 (PMID 17016853)
- HMGCR (PMID 17516993)
- ID1 (PMID 23824090)
- MAP1LC3B (PMID 19815708)
- MMP1 (PMID 21742783)
- PDCD4 (PMID 17259349)

The compound results in decreased expression of mRNA:
- BCL2, DPYD, TYMS (PMID 19764996)
- CD68, MSR1, SCARB2 (PMID 17016853)
- HSPA1B, HSPA5, ZNF628 (PMID 24356939)
- CCND3 (PMID 15882288)
- IL10 (PMID 11169223)
- MTOR (PMID 19698219)
- NOS3 (PMID 19815708)
- PSMD11 (PMID 15782132)
- TERT (PMID 12939469)
- TIMP3 (PMID 21742783)
- VEGFA (PMID 15930297)
- WT1 (PMID 18927120)

The compound results in decreased phosphorylation of protein:
- MAPK1, MAPK3 (PMID 16255777)
- AKT1 (PMID 19176369)
- EIF4B (PMID 24304514)
- EIF4EBP1 (PMID 11909977)
- IRS1 (PMID 16227402)
- MTOR (PMID 19125612)
- PRKCD (PMID 20082316)
- RB1 (PMID 12393642)
- RPS6 (PMID 10373522)
- RPS6KB1 (PMID 15070696)
- RPS6KB1 (PMID 25758096)
- STAT3 (PMID 20038814)
- TP53 (PMID 11602639)

The compound results in increased phosphorylation of protein:
- MAPK1, MAPK3, RPS6KA1 (PMID 19151764)
- AKTS1, RPS6KB1 (PMID 24304514)
- AKT1 (PMID 21092744)
- EEF2 (PMID 25940091)
- EIF4E (PMID 26282490)
- ESR1 (PMID 19016759)
- FOXO1 (PMID 16227402)
- MTOR (PMID 23958494)
- RPS6 (PMID 24392034)

The compound results in increased activity of protein:
- AR (PMID 18776922)
- CASP3 (PMID 15782132)
- GSK3B (PMID 15753396)
- HSF1 (PMID 34170685)
- MTOR (PMID 19151764)
- PIK3CA (PMID 16227402)
- PPP2CA (PMID 26046303)
- PRMT5 (PMID 31473880)

The compound results in decreased activity of protein:
- CDK2 (PMID 12393642)
- CRTC2 (PMID 23440206)
- CYP1B1 (PMID 33814510)
- CYP27A1 (PMID 17516993)
- EIF4E (PMID 19560264)
- MTOR (PMID 11602639)
- RPS6KB1 (PMID 17908691)
- RPS6KB2 (PMID 12087098)

The compound affects the localization of protein:
- APOD (PMID 28182653)
- BAX (PMID 11602639)
- PRKCD (PMID 20082316)
- SERPINA1 (PMID 20511674)
- TFEB (PMID 28366621)

The compound affects the expression of protein:
- CD36, NR1H3, OLR1, PPARG (PMID 17016853)

The compound affects the phosphorylation of protein:
- AKT1 (PMID 25758096)
- EIF4EBP1 (PMID 25940091)
- IRS1 (PMID 17908691)

The compound results in decreased expression of protein modified form:
- APP (PMID 20542014)
- MTOR (PMID 25576684)
- RPS6KB1 (PMID 23255002)

The compound results in increased cleavage of protein:
- CASP8, PARP1 (PMID 25307878)
- CASP3 (PMID 15878982)

The compound results in decreased expression of:
- CCNA2, CDK1 (PMID 8419408)
- TYMS (PMID 20682991)

The compound results in increased expression of protein modified form:
- APP (PMID 20542014)
- MAP1LC3B (PMID 21212465)

The compound results in increased degradation of protein:
- CCND1 (PMID 15753396)
- SQSTM1 (PMID 28025121)

The compound results in decreased degradation of protein:
- CDKN1B (PMID 12565877)
- IRS1 (PMID 16227402)

The compound results in decreased expression of protein mutant form:
- EWSR1, WT1 (PMID 15782132)

The compound results in decreased secretion of protein:
- FASLG, IFNG (PMID 11692113)

The compound binds to protein:
- FKBP1A (PMID 17438408)
- MTOR (PMID 19995983)

The compound results in decreased susceptibility to protein:
- IL2, PIK3CA (PMID 10373522)

The compound results in increased expression of:
- IL6, TNF (PMID 16314788)

The compound results in decreased stability of mRNA:
- CCND3 (PMID 15882288)

The compound results in increased susceptibility to protein:
- IGF1 (PMID 16227402)

The compound affects the activity of protein:
- IGF1R (PMID 16227402)

The compound affects the metabolism of protein:
- MAP1LC3B (PMID 23680031)

The compound results in increased lipidation of protein:
- MAP1LC3B (PMID 34281243)

The compound results in increased secretion of protein:
- MMP1 (PMID 21742783)

The compound results in increased stability of protein:
- PDCD4 (PMID 24304514)

The compound results in increased localization of protein:
- PML (PMID 23440206)

The compound results in increased degradation of protein mutant form:
- PRKCG (PMID 20398063)

Interactions in context:
- [the compound co-treated with Cyclosporine] results in decreased expression of ABCA1 protein (PMID 17016853)
- [the compound co-treated with Tacrolimus] results in increased expression of ABCA1 protein (PMID 17016853)
- ABCB1 protein affects the metabolism of the compound (PMID 15707415, 15760093)
- ABCB1 protein affects the transport of the compound (PMID 15964407)
- the compound inhibits the reaction [TP73 protein results in increased expression of ABTB3 mRNA] (PMID 21245298)
- the compound inhibits the reaction [TP73 protein results in decreased expression of ACER2 mRNA] (PMID 21245298)
- [the compound co-treated with IGF1 protein] results in increased expression of ACTA2 protein (PMID 17908691)
- [7-hydroxystaurosporine co-treated with the compound] affects the localization of AIFM1 protein (PMID 15767555)
- Boc-D-FMK inhibits the reaction [[the compound co-treated with 7-hydroxystaurosporine] affects the localization of AIFM1 protein] (PMID 15767555)
- Arsenic Trioxide inhibits the reaction [the compound results in increased phosphorylation of AKT1 protein] (PMID 24392034)
- Cisplatin inhibits the reaction [the compound results in increased phosphorylation of AKT1 protein] (PMID 21092744)
- Cisplatin inhibits the reaction [[the compound results in increased phosphorylation of AKT1 protein] which results in increased phosphorylation of FOXO3 protein] (PMID 21092744)
- [Cisplatin inhibits the reaction [[the compound results in increased phosphorylation of AKT1 protein] which results in increased phosphorylation of FOXO3 protein]] which results in increased expression of BCL2L11 protein (PMID 21092744)
- [Cisplatin inhibits the reaction [[the compound results in increased phosphorylation of AKT1 protein] which results in increased phosphorylation of FOXO3 protein]] which results in increased expression of CDKN1B protein (PMID 21092744)
- Resveratrol inhibits the reaction [the compound results in increased phosphorylation of AKT1 protein] (PMID 24304514)
- the compound affects the reaction [SLC31A1 protein affects the phosphorylation of AKT1 protein] (PMID 37290678)
- [the compound co-treated with 2-(4-morpholinyl)-8-phenyl-4H-1-benzopyran-4-one] results in decreased phosphorylation of AKT1 protein (PMID 18622747)
- [the compound co-treated with Arsenic Trioxide] results in decreased phosphorylation of AKT1 protein (PMID 25758096)
- the compound inhibits the reaction [Estradiol results in increased phosphorylation of AKT1 protein] (PMID 23000059)
- the compound inhibits the reaction [Tretinoin results in increased phosphorylation of AKT1 protein] (PMID 19176369)
- [the compound results in increased phosphorylation of AKT1 protein] which results in increased phosphorylation of FOXO3 protein (PMID 21092744)
- [the compound results in increased activity of AKT2 protein] which results in increased expression of CALD1 protein (PMID 17908691)
- [the compound results in increased activity of AKT2 protein] which results in increased expression of MYH11 protein (PMID 17908691)
- the compound results in increased phosphorylation of and results in increased activity of AKT2 protein (PMID 17908691)
- Resveratrol inhibits the reaction [the compound results in increased phosphorylation of AKTS1 protein] (PMID 24304514)
- the compound inhibits the reaction [TP73 protein results in increased expression of AOPEP mRNA] (PMID 21245298)
- bicalutamide inhibits the reaction [the compound results in increased activity of AR protein] (PMID 18776922)
- RPTOR protein inhibits the reaction [the compound results in increased activity of AR protein] (PMID 18776922)
- the compound affects the reaction [Testosterone results in increased expression of AR protein] (PMID 21036700)
- the compound promotes the reaction [Dihydrotestosterone affects the expression of AR protein] (PMID 21036700)
- [the compound results in decreased activity of [MTOR protein binds to RPTOR protein]] which results in increased activity of AR protein (PMID 18776922)
- [(+)-JQ1 compound co-treated with the compound] affects the expression of ATF3 mRNA (PMID 25307878)
- the compound inhibits the reaction [Cadmium Chloride results in increased expression of ATF4] (PMID 24057571)
- [the compound co-treated with hydroquinone] results in decreased expression of ATF6 protein (PMID 37148176)
- the compound inhibits the reaction [ATG4B protein results in increased expression of HK2 protein] (PMID 36336208)
- the compound inhibits the reaction [ATG4B protein results in increased expression of LDHA protein] (PMID 36336208)
- the compound inhibits the reaction [ATG4B protein results in increased expression of MTOR protein] (PMID 36336208)
- the compound inhibits the reaction [ATG4B protein results in increased expression of SLC2A1 protein] (PMID 36336208)
- ATG5 protein affects the reaction [the compound inhibits the reaction [Rotenone results in increased cleavage of PARP1 protein]] (PMID 19682553)
- [the compound co-treated with TNF protein] results in increased expression of ATG5 mRNA (PMID 31676321)
- the compound inhibits the reaction [Resveratrol inhibits the reaction [Particulate Matter results in increased expression of ATG5 protein]] (PMID 29781141)
- [the compound co-treated with TNF protein] results in increased expression of ATG7 mRNA (PMID 31676321)
- [Fulvestrant co-treated with the compound] results in decreased expression of AURKB mRNA (PMID 19016759)
- [Curcumin co-treated with the compound] results in increased expression of BAX (PMID 19373661)
- the compound affects the reaction [SLC31A1 protein affects the expression of BAX protein] (PMID 37290678)
- the compound inhibits the reaction [rebamipide results in decreased expression of BAX protein] (PMID 29054700)
- the compound promotes the reaction [hydroquinone results in increased expression of BAX protein] (PMID 37148176)
- [[the compound co-treated with Cisplatin] results in increased expression of TP73 protein] which results in increased expression of BBC3 protein (PMID 20686837)
- the compound promotes the reaction [TP53 protein results in increased expression of BBC3 protein] (PMID 19560264)
- [Curcumin co-treated with the compound] results in decreased expression of BCL2 (PMID 19373661)
- the compound affects the reaction [SLC31A1 protein affects the expression of BCL2 protein] (PMID 37290678)
- the compound inhibits the reaction [Colistin results in decreased expression of BCL2 protein] (PMID 35378205)
- the compound inhibits the reaction [Doxorubicin results in increased expression of BCL2 protein] (PMID 15571967)
- the compound inhibits the reaction [rebamipide results in increased expression of BCL2 protein] (PMID 29054700)
- the compound promotes the reaction [Artesunate results in decreased expression of BCL2 protein] (PMID 33002460)
- the compound promotes the reaction [Ethanol results in increased expression of BCL2 protein] (PMID 21410490)
- [7-hydroxystaurosporine co-treated with the compound] results in decreased expression of BCL2L1 protein (PMID 15767555)
- the compound inhibits the reaction [Colistin results in decreased expression of BCL2L1 protein] (PMID 35378205)
- the compound inhibits the reaction [Lipopolysaccharides results in increased expression of BCL2L1 protein] (PMID 18789402)
- the compound inhibits the reaction [rebamipide results in increased expression of BCL2L1 protein] (PMID 29054700)
- the compound inhibits the reaction [rebamipide results in decreased expression of BCL2L11 protein] (PMID 29054700)
- the compound promotes the reaction [Cisplatin results in increased expression of BCL2L11 mRNA] (PMID 21092744)
- [the compound co-treated with TNF protein] results in increased expression of BECN1 protein (PMID 31676321)
- the compound inhibits the reaction [Ethanol results in increased degradation of BECN1 protein] (PMID 21410490)
- the compound inhibits the reaction [Paraquat results in decreased expression of BECN1 protein] (PMID 32306690)
- the compound promotes the reaction [2,4,4'-trichlorobiphenyl results in increased expression of BECN1 protein] (PMID 29518472)
- the compound promotes the reaction [2,5,2',5'-tetrachlorobiphenyl results in increased expression of BECN1 protein] (PMID 29518472)
- the compound promotes the reaction [Caffeine results in increased expression of BECN1 protein] (PMID 30555576)
- the compound promotes the reaction [tris(1,3-dichloro-2-propyl)phosphate results in increased expression of BECN1 protein] (PMID 28025121)
- the compound inhibits the reaction [[Dexamethasone co-treated with ascorbate-2-phosphate co-treated with beta-glycerophosphoric acid] results in increased expression of BGLAP mRNA] (PMID 23111315)
- [7-hydroxystaurosporine co-treated with the compound] results in increased cleavage of BID protein (PMID 15767555)
- the compound inhibits the reaction [Doxorubicin results in increased expression of BIRC2 protein] (PMID 15571967)
- [Fulvestrant co-treated with the compound] results in decreased expression of BIRC5 mRNA (PMID 19016759)
- the compound inhibits the reaction [N-(4-(2-amino-3-chloropyridin-4-yloxy)-3-fluorophenyl)-4-ethoxy-1-(4-fluorophenyl)-2-oxo-1,2-dihydropyridine-3-carboxamide results in increased expression of and affects the localization of BIRC5 protein] (PMID 24444656)
- the compound promotes the reaction [Tamoxifen results in decreased expression of BIRC5 protein] (PMID 19931998)
- the compound inhibits the reaction [[Dexamethasone co-treated with ascorbate-2-phosphate co-treated with beta-glycerophosphoric acid] results in increased expression of BMP2 mRNA] (PMID 23111315)
- [Fulvestrant co-treated with the compound] results in decreased expression of BUB1 mRNA (PMID 19016759)
- [Fulvestrant co-treated with the compound] results in decreased expression of BUB1B mRNA (PMID 19016759)
- [the compound co-treated with IGF1 protein] results in increased expression of CALD1 protein (PMID 17908691)
- the compound inhibits the reaction [[Acrolein co-treated with Lipopolysaccharides] results in increased cleavage of CASP1 protein] (PMID 30205151)
- [Boc-D-FMK co-treated with the compound] results in increased cleavage of CASP2 protein (PMID 15767555)
- Boc-D-FMK inhibits the reaction [[the compound co-treated with 7-hydroxystaurosporine] results in increased cleavage of CASP2 protein] (PMID 15767555)
- [7-hydroxystaurosporine co-treated with the compound] results in increased cleavage of CASP3 protein (PMID 15767555)
- Boc-D-FMK inhibits the reaction [[the compound co-treated with 7-hydroxystaurosporine] results in increased cleavage of CASP3 protein] (PMID 15767555)
- [Curcumin co-treated with the compound] results in increased activity of CASP3 protein (PMID 19373661)
- Fluorouracil promotes the reaction [the compound results in increased expression of CASP3 mRNA] (PMID 19764996)
- MCL1 protein inhibits the reaction [the compound inhibits the reaction [[[ABT-737 co-treated with Benzo(a)pyrene] co-treated with [sodium arsenite results in increased abundance of Arsenic]] results in decreased cleavage of CASP3 protein]] (PMID 32802178)
- pyrazolanthrone inhibits the reaction [[the compound co-treated with 7-hydroxystaurosporine] results in increased cleavage of CASP3 protein] (PMID 15767555)
- [S 1 (combination) co-treated with the compound] results in increased expression of CASP3 protein (PMID 19764996)
- [the compound co-treated with Paclitaxel] results in increased cleavage of CASP3 protein (PMID 15753396)
- the compound inhibits the reaction [[[ABT-737 co-treated with Benzo(a)pyrene] co-treated with [sodium arsenite results in increased abundance of Arsenic]] results in decreased cleavage of CASP3 protein] (PMID 32802178)
- the compound inhibits the reaction [chromium hexavalent ion results in increased activity of CASP3 protein] (PMID 30236763)
- the compound inhibits the reaction [Colistin results in increased activity of CASP3 protein] (PMID 35378205)
- the compound inhibits the reaction [Ethanol results in increased cleavage of CASP3 protein] (PMID 21410490)
- the compound inhibits the reaction [Rotenone results in increased cleavage of CASP3 protein] (PMID 19682553)
- the compound inhibits the reaction [TNF protein results in increased cleavage of CASP3 protein] (PMID 31676321)
- the compound promotes the reaction [Artesunate results in increased cleavage of CASP3 protein] (PMID 33002460)
- the compound promotes the reaction [Cisplatin results in increased cleavage of CASP3 protein] (PMID 18058806)
- the compound promotes the reaction [Doxorubicin results in increased activity of CASP3 protein] (PMID 15571967)
- the compound promotes the reaction [Fluorouracil results in increased expression of CASP3 mRNA] (PMID 19764996)
- [Curcumin co-treated with the compound] results in increased activity of CASP7 protein (PMID 19373661)
- [the compound co-treated with Paclitaxel] results in increased cleavage of CASP7 protein (PMID 15753396)
- the compound inhibits the reaction [Cadmium Chloride results in increased cleavage of CASP7 protein] (PMID 26046303)
- [7-hydroxystaurosporine co-treated with the compound] results in increased cleavage of CASP8 protein (PMID 15767555)
- pyrazolanthrone inhibits the reaction [[the compound co-treated with 7-hydroxystaurosporine] results in increased cleavage of CASP8 protein] (PMID 15767555)
- the compound promotes the reaction [Cisplatin results in increased cleavage of CASP8 protein] (PMID 18058806)
- [tanespimycin co-treated with the compound] results in increased cleavage of CASP8 protein (PMID 17121904)
- [7-hydroxystaurosporine co-treated with the compound] results in increased cleavage of CASP9 protein (PMID 15767555)
- [Curcumin co-treated with the compound] results in increased activity of CASP9 protein (PMID 19373661)
- [the compound co-treated with Cisplatin] results in increased activity of CASP9 protein (PMID 20138251)
- [the compound co-treated with Paclitaxel] results in increased cleavage of CASP9 protein (PMID 15753396)
- the compound inhibits the reaction [Colistin results in increased activity of CASP9 protein] (PMID 35378205)
- the compound promotes the reaction [Cisplatin results in increased cleavage of CASP9 protein] (PMID 18058806)
- [tanespimycin co-treated with the compound] results in increased cleavage of CASP9 protein (PMID 17121904)
- the compound inhibits the reaction [TP73 protein results in increased expression of CAV3 mRNA] (PMID 21245298)
- [Fulvestrant co-treated with the compound] results in decreased expression of CCNA2 mRNA (PMID 19016759)
- [Fulvestrant co-treated with the compound] results in decreased expression of CCNB2 mRNA (PMID 19016759)
- [2-(1H-indazol-4-yl)-6-(4-methanesulfonylpiperazin-1-ylmethyl)-4-morpholin-4-ylthieno(3,2-d)pyrimidine co-treated with the compound] results in decreased expression of CCND1 (PMID 23006739)
- 2-(4-morpholinyl)-8-phenyl-4H-1-benzopyran-4-one inhibits the reaction [the compound results in increased expression of CCND1 protein] (PMID 19661225)
- [3-(3-chloro-4-hydroxyphenylamino)-4-(4-nitrophenyl)-1H-pyrrole-2,5-dione results in decreased activity of GSK3B protein] inhibits the reaction [the compound results in decreased expression of CCND1 protein] (PMID 15753396)
- [7-hydroxystaurosporine co-treated with the compound] results in decreased expression of CCND1 protein (PMID 15767555)
- Curcumin inhibits the reaction [the compound results in increased expression of CCND1 protein] (PMID 36640941)
- [Lithium Chloride results in decreased activity of GSK3B protein] inhibits the reaction [the compound results in decreased expression of CCND1 protein] (PMID 15753396)
- [SB 216763 results in decreased activity of GSK3B protein] inhibits the reaction [the compound results in decreased expression of CCND1 protein] (PMID 15753396)
- [the compound co-treated with Letrozole] results in decreased expression of CCND1 protein (PMID 20054642)
- [the compound co-treated with tanespimycin] results in decreased expression of CCND1 protein (PMID 17121904)
- [the compound results in increased activity of GSK3B protein] which results in increased phosphorylation of and results in increased degradation of CCND1 protein (PMID 15753396)
- [the compound co-treated with 2-(4-morpholinyl)-8-phenyl-4H-1-benzopyran-4-one] inhibits the reaction [IL2 protein results in increased expression of CCND2 protein] (PMID 15778701)
- the compound inhibits the reaction [IL2 protein results in increased expression of CCND2 mRNA] (PMID 15778701)
- [the compound co-treated with 2-(4-morpholinyl)-8-phenyl-4H-1-benzopyran-4-one] inhibits the reaction [IL2 protein results in increased expression of CCND3 protein] (PMID 15778701)
- the compound inhibits the reaction [IL2 protein results in increased expression of CCND3 mRNA] (PMID 15778701)
- Curcumin inhibits the reaction [the compound results in increased expression of CCNE1 protein] (PMID 36640941)
- [Fulvestrant co-treated with the compound] results in decreased expression of CCNE2 mRNA (PMID 19016759)
- the compound inhibits the reaction [PIK3CA protein modified form results in increased expression of CCNE2 mRNA] (PMID 27542212)
- [cotylenin A co-treated with the compound] results in increased expression of CCNG2 mRNA (PMID 18754885)
- the compound inhibits the reaction [PIK3CA protein modified form results in decreased expression of CCNG2 mRNA] (PMID 27542212)
- the compound inhibits the reaction [TP73 protein results in increased expression of CCNG2 mRNA] (PMID 21245298)
- the compound inhibits the reaction [Oxygen deficiency results in increased expression of CD36 mRNA] (PMID 19640849)
- [Fulvestrant co-treated with the compound] results in decreased expression of CDC20 mRNA (PMID 19016759)
- the compound inhibits the reaction [sodium arsenite results in decreased expression of CDH1 protein] (PMID 28888487)
- [7-hydroxystaurosporine co-treated with the compound] results in decreased expression of CDK1 mRNA (PMID 19223503)
- [7-hydroxystaurosporine co-treated with the compound] results in decreased expression of CDK1 protein (PMID 15767555, 19223503)
- [7-hydroxystaurosporine co-treated with the compound] results in decreased phosphorylation of CDK1 protein (PMID 15767555)
- [Fulvestrant co-treated with the compound] results in decreased expression of CDK1 mRNA (PMID 19016759)
- [the compound co-treated with TGFB1 protein] affects the localization of CDK2 protein (PMID 14979923)
- [the compound co-treated with TGFB1 protein] promotes the reaction [CDKN1A protein binds to CDK2 protein] (PMID 14979923)
- [TGFB1 protein co-treated with the compound] inhibits the reaction [[E2F4 protein binds to RBL1 protein] which binds to CDK2 protein] (PMID 12417722)
- [TGFB1 protein co-treated with the compound] inhibits the reaction [[E2F4 protein binds to RBL2 protein] which binds to CDK2 protein] (PMID 12417722)
- [TGFB1 protein co-treated with the compound] promotes the reaction [CDK2 protein binds to CDKN1A protein] (PMID 12417722)
- [TGFB1 protein co-treated with the compound] promotes the reaction [CDK2 protein binds to CDKN1B protein] (PMID 12417722)
- [TGFB1 protein co-treated with the compound] results in decreased activity of CDK2 protein (PMID 12417722)
- [TGFB1 protein co-treated with the compound] results in decreased phosphorylation of CDK2 protein (PMID 12417722)
- Fluorouracil promotes the reaction [the compound results in increased expression of CDKN1A mRNA] (PMID 19764996)
- [(+)-JQ1 compound co-treated with the compound] results in increased expression of CDKN1A mRNA (PMID 25307878)
- [(+)-JQ1 compound co-treated with the compound] results in increased expression of CDKN1A protein (PMID 25307878)
- [S 1 (combination) co-treated with the compound] results in increased expression of CDKN1A protein (PMID 19764996)
- [the compound co-treated with TGFB1 protein] results in increased expression of CDKN1A protein (PMID 14979923)
- the compound inhibits the reaction [2,2'-azobis(2-amidinopropane) results in increased expression of CDKN1A protein] (PMID 30555576)
- the compound promotes the reaction [Caffeine inhibits the reaction [2,2'-azobis(2-amidinopropane) results in increased expression of CDKN1A protein]] (PMID 30555576)

Compound: Sirolimus (MeSH D020123)
